Regulon: BgaR regulon
Species: Streptomyces scabiei 87.22
Database: RegPrecise 3
Biological process: Galactosides utilization
Effector: Beta-galactosides
Regulator family: LacI
Regulator locus tag: SCAB_43681
Regulog: BgaR - Streptomycetaceae
Regulator type: Transcription factor
Regulation mode: repressor
Size: 2 genes in 2 operons
Method: comparative genomics reconstruction; positions are relative to the first gene's start codon

Regulated operons:
- gal6. Site: GGATGTTTACGTAAACATCC at -186 (score 7.2). Genes: gal6 (SCAB_43661): Endo-beta-1,6-galactanase.
- bgaR. Site: GGATGTTTACGTAAACATCC at -184 (score 7.2). Genes: bgaR (SCAB_43681): Putative transcriptional regulator for beta-galactosides utilization, LacI family.
